PRR5: innate immunity interactions
Curated in InnateDB. Organism: Homo sapiens.

- Complex of 5 interactors (physical association). coimmunoprecipitation, kidney cell line, PMID 17461779
- MLST8 interacts with PRR5 (physical association). anti tag coimmunoprecipitation, kidney cell line, PMID 17461779; coimmunoprecipitation, kidney cell line, PMID 17461779; affinity chromatography technology, PMID 17461779
- PRMT5 interacts with PRR5 (physical association). anti tag coimmunoprecipitation, kidney cell line, PMID 17461779
- PRR5 interacts with HSPA1A (physical association). anti tag coimmunoprecipitation, kidney cell line, PMID 17461779
- PRR5 interacts with MAPKAP1 (physical association). anti tag coimmunoprecipitation, kidney cell line, PMID 17461779; coimmunoprecipitation, kidney cell line, PMID 17461779; affinity chromatography technology, PMID 17461779
- PRR5 interacts with MTOR (physical association). anti tag coimmunoprecipitation, kidney cell line, PMID 17461779; coimmunoprecipitation, kidney cell line, PMID 17461779; anti tag coimmunoprecipitation, kidney cell line, PMID 17599906; coimmunoprecipitation, kidney cell line, PMID 17599906; pull down, kidney cell line, PMID 17599906; affinity chromatography technology, PMID 17461779; affinity chromatography technology, PMID 18505677
- PRR5 interacts with OTUD4 (physical association). anti tag coimmunoprecipitation, kidney cell line, PMID 17461779
- PRR5 interacts with PRPF31 (physical association). anti tag coimmunoprecipitation, kidney cell line, PMID 17461779
- PRR5 interacts with RBM10 (physical association). anti tag coimmunoprecipitation, kidney cell line, PMID 17461779
- PRR5 interacts with RICTOR (physical association). coimmunoprecipitation, kidney cell line, PMID 17461779; anti tag coimmunoprecipitation, kidney cell line, PMID 17461779; coimmunoprecipitation, kidney cell line, PMID 17599906; pull down, kidney cell line, PMID 17599906; anti tag coimmunoprecipitation, kidney cell line, PMID 17599906; coimmunoprecipitation, kidney cell line, PMID 18925875; affinity chromatography technology, PMID 17461779
- PRR5 interacts with WDR77 (physical association). anti tag coimmunoprecipitation, kidney cell line, PMID 17461779